MRRF: innate immunity interactions
Curated in InnateDB. Organism: Homo sapiens.

Ubiquitination reaction involving MRRF and UBB (ubiquitination reaction). ubiquitinase assay, T cell, T-lymphocyte cell line, PMID 24816145